Itgam: innate immunity interactions
Curated in InnateDB. Organism: Mus musculus.

- Itgam interacts with Cd14 (physical association). anti bait coimmunoprecipitation, macrophage, ascites, PMID 25965346
- Itgam interacts with Myo18a (physical association). anti bait coimmunoprecipitation, macrophage, ascites, PMID 25965346
- Itgam interacts with Runx3 (physical association; Itgam dna). chromatin immunoprecipitation array, dendritic cell, bone marrow, PMID 24204843
- Itgam interacts with Sftpa1 (physical association). anti bait coimmunoprecipitation, macrophage, ascites, PMID 25965346